TRAV8-6 (Homo sapiens): relations recorded in Comparative Toxicogenomics Database

TRAV8-6 is affected by 17beta-estradiol [PMID 22217510]; norethisterone acetate [PMID 22217510]; tibolone [PMID 22217510].